EC 4.1.3.25: (S)-citramalyl-CoA lyase

Reaction catalysed:
- (3S)-citramalyl-CoA = pyruvate + acetyl-CoA
Other names: (3S)-citramalyl-CoA pyruvate-lyase; citramalyl-CoA lyase
Comments:
- The enzyme from the bacterium Clostridium tetanomorphum is a component of EC 4.1.3.22.
- It also acts on (3S)-citramalyl thioacyl-carrier protein.
- The enzyme from the bacterium Chloroflexus aurantiacus also has the activity of EC 4.1.3.24.
- It has no activity with (3R)-citramalyl-CoA (cf. EC 4.1.3.46).
Class: Lyases (EC 4.-.-.-) > Carbon-carbon lyases (EC 4.1.-.-) > Oxo-acid-lyases (EC 4.1.3.-)
Rhea reactions: (3S)-citramalyl-CoA = pyruvate + acetyl-CoA (RHEA:22612)
Cofactors recorded on its proteins: Mg(2+) (6), Mn(2+) (3)

Swiss-Prot proteins (6 in 6 organisms):
- Cereibacter sphaeroides (strain ATCC 17023 / DSM 158 / JCM 6121 / CCUG 31486 / LMG 2827 / NBRC 12203 / NCIMB 8253 / ATH 2.4.1.) (Rhodobacter sphaeroides): mcl1 (Q3J5L6)
- Chloroflexus aurantiacus: mcl (S5N020)
- Chloroflexus aurantiacus (strain ATCC 29366 / DSM 635 / J-10-fl): mclA (A9WC35)
- Homo sapiens (Human): CLYBL (Q8N0X4)
- Mus musculus (Mouse): Clybl (Q8R4N0)
- Rattus norvegicus (Rat): Clybl (Q5I0K3)
